EC 2.6.1.4: glycine transaminase (BRENDA)
Reaction: glycine + 2-oxoglutarate = glyoxylate + L-glutamate
Class: Transferases > Transferring nitrogenous groups > Transaminases
Synonyms: aminotransferase, glycine, AT2, GGT, glutamate-glycine transaminase, glutamate:glyoxylate aminotransferase, glutamic-glycine transaminase, glutamic-glyoxylic transaminase, GlyAT, glycine aminotransferase, glyoxylate-glutamate aminotransferase, glyoxylate-glutamic transaminase, GPT, L-glutamate:glyoxylate aminotransferase, Os07g0108300, PSAT1
BRENDA pathways: C4 and CAM-carbon fixation; alanine metabolism; glycine metabolism
KEGG pathways: Alanine, aspartate and glutamate metabolism; Biosynthesis of secondary metabolites; Carbon fixation in photosynthetic organisms; Glycine, serine and threonine metabolism; Glyoxylate and dicarboxylate metabolism; Methane metabolism; Microbial metabolism in diverse environments
MetaCyc pathways: C4 photosynthetic carbon assimilation cycle, NAD-ME type; C4 photosynthetic carbon assimilation cycle, PEPCK type; L-alanine biosynthesis II; L-alanine degradation II (to D-lactate); L-alanine degradation III; L-alanine degradation V (oxidative Stickland reaction); L-alanine degradation VI (reductive Stickland reaction); L-serine biosynthesis II; anaerobic energy metabolism (invertebrates, cytosol); formaldehyde assimilation I (serine pathway); glycine biosynthesis III; photorespiration I; photorespiration II; photorespiration III

Orzechowski, S.; Socha-Hanc, J.; Paszkowski, A. Alanine aminotransferase and glycine aminotransferase from maize (Zea mays L.) leaves (1999), Acta Biochim. Pol., 46, 447-457.
Organisms: Zea mays
Protein: 5 isoforms with varying substrate specificities; var. Duet
Natural substrates and products: glyoxylate + L-glutamate -> glycine + 2-oxoglutarate
Substrates and products: glyoxylate + L-alanine -> glycine + pyruvate; substrate specificities of isoforms
Cofactors: pyridoxal 5'-phosphate
Inhibitors (-): 3-chloro-L-alanine; Aminooxyacetate; Cd2+ (85% inhibition at 1 mM); L-alanine (competitive); p-hydroxymercuribenzoate and cycloserine are poor inhibitors; Zn2+ (weak, 25% inhibition at 1 mM)
Source tissue: leaf
Molecular weight: 50000 Da (5 isoforms, gel filtration)
pH optimum: 7.5 (assay at)
Temperature optimum: 30 °C (assay at)
Purification: partial, 5 isoforms
Names used: GlyAT

Nakada, H.I. Glutamic-glycine transaminase from rat liver (1964), J. Biol. Chem., 239, 468-471.
Organisms: Rattus norvegicus
Natural substrates and products: glyoxylate + L-glutamate => glycine + 2-oxoglutarate
Substrates and products: glyoxylate + L-alanine -> glycine + pyruvate (no activity); substrate specificity; no substrates are D-amino acid isomers; no activity with ammonia, glutathione, L-ornithine or 4-aminobutanoate
Cofactors: pyridoxal 5'-phosphate (addition to enzyme system mostly without effect)
Inhibitors (-): hydroxylamine (50% inhibition at 5 mM); Isonicotinic acid hydrazide (glyoxylate partially protects); Maleic acid (weak); PCMB (no inhibition)
KM: 4.6 mM for glutamate (pH 7.3); 8.3 mM for glyoxylate (pH 7.3)
Specific activity: 0.13 µmol/min/mg (partially purified enzyme)
Source tissue: heart (limited activity); kidney; liver; tissue distribution, very low activity in lung, testes or diaphragm; spleen
pH optimum: 7.3
pH range: 6.2-8.2 (about half-maximal activity at pH 6.2 and pH 8.2)
Thermal stability: 60 °C (5 min, stable)
Purification: partial, about 30fold
Names used: glutamic-glycine transaminase

Thompson, J.S.; Richardson, K.E. Isolation and characterization of a glutamate-glycine transaminase from human liver (1966), Arch. Biochem. Biophys., 117, 599-603.
Organisms: Homo sapiens
Natural substrates and products: glyoxylate + L-glutamate => glycine + 2-oxoglutarate (may be involved in control of human oxalate synthesis by providing alternate pathway for glyoxylate metabolism)
Substrates and products: glyoxylate + L-alanine => glycine + pyruvate; glyoxylate + L-glutamate => glycine + 2-oxoglutarate (best substrate); glyoxylate + L-glutamine => glycine + 2-oxoglutaramate; substrate specificity; poor substrates are arginine or methionine; no activity with serine, valine, aspartate, histidine, phenylalanine, tyrosine, isoleucine
Cofactors: pyridoxal 5'-phosphate (required); pyridoxal 5'-phosphate (tightly bound to apoenzyme); pyridoxal 5'-phosphate (addition to enzyme system mostly without effect)
Inhibitors (-): Cu2+ (strong); hydroxylamine (no inhibition); Isonicotinic acid hydrazide (no inhibition); Maleic acid (no inhibition); no inhibition by CN-; PCMB; phenylhydrazine (pyridoxal phosphate restores activity)
KM: 2 mM for glyoxylate (pH 7.7, 37°C); 2 mM for glutamate (pH 7.7, 37°C)
Specific activity: 0.185 µmol/min/mg (purified enzyme)
Source tissue: liver
pH optimum: 7.3
pH range: 6.3-8.5 (about half-maximal activity at pH 6.3 and about 60% of maximal activity at pH 8.5)
Temperature optimum: 37 °C (assay at)
Purification: 290fold
Names used: glutamate-glycine transaminase

Rehfeld, D.W.; Tolbert, N.E. Aminotransferases in peroxisomes from spinach leaves (1972), J. Biol. Chem., 247, 4803-4811.
Organisms: Spinacia oleracea
Protein: var. Longstanding Bloomsdale
Natural substrates and products: glyoxylate + L-glutamate => glycine + 2-oxoglutarate
Substrates and products: glyoxylate + L-alanine => glycine + pyruvate
Inhibitors (-): no inhibition by phosphate
KM: 2.75 mM for glutamate (pH 7.0, 25°C); 6.25 mM for glyoxylate (pH 7.0, 25°C)
Specific activity: 2.4 µmol/min/mg (peroxisomes)
Localisation: subcellular distribution; peroxisome
Source tissue: leaf
pH optimum: pI: 5.8; 7
Temperature optimum: 25 °C (assay at)
Names used: glutamate:glyoxylate aminotransferase

Galas, E.; Florianowicz, T. L-glutamate-glyoxylate aminotransferase in Lactobacillus plantarum (1975), Acta Microbiol. Pol., 7, 243-252.
Organisms: Lactiplantibacillus plantarum
Substrates and products: glyoxylate + L-glutamate -> glycine + 2-oxoglutarate
Cofactors: pyridoxal 5'-phosphate (required)
Metals and ions: Mg2+ (requirement)
KM: 2.75 mM for glutamate (pH 8.0, 35-37°C); 6.25 mM for glyoxylate (pH 8.0, 35-37°C)
Molecular weight: 37000 Da (gel filtration)
pH optimum: 8 (phosphate or veronal buffers)
Temperature optimum: 35-37 °C
Purification: 84fold

Yamaguchi, H.; Ohtani, M.; Amachi, S.; Shinoyama, H.; Fujii, T. Some properties of glycine aminotransferase purified from Rhodopseudomonas palustris No. 7 concerning extracellular porphyrin production (2003), Biosci. Biotechnol. Biochem., 67, 783-789.
Organisms: Rhodopseudomonas palustris, Rhodopseudomonas palustris No. 7
Protein: No. 7 [Rhodopseudomonas palustris, Rhodopseudomonas palustris No. 7]
Natural substrates and products: glyoxylate + L-glutamate -> glycine + 2-oxoglutarate (involved in the supply of glycine for extracellular porphyrin production) [Rhodopseudomonas palustris, Rhodopseudomonas palustris No. 7]
Substrates and products: glyoxylate + L-glutamate -> glycine + 2-oxoglutarate (highly specific for glyoxylate and L-glutamate as substrates) [Rhodopseudomonas palustris, Rhodopseudomonas palustris No. 7]
Cofactors: pyridoxal 5'-phosphate [Rhodopseudomonas palustris]
Inhibitors (-): ammonium chloride (50% inhibition at 15 mM) [Rhodopseudomonas palustris]; glycine (weak, 30% inhibition at 15 mM) [Rhodopseudomonas palustris]; L-serine (weak, 20% inhibition at 15 mM) [Rhodopseudomonas palustris]; no inhibition by aspartate; no substrate inhibition [Rhodopseudomonas palustris]
KM: 3.75 mM for glyoxylate (pH 7.5, 30°C) [Rhodopseudomonas palustris]; 6.2 mM for L-glutamate (pH 7.5, 30°C) [Rhodopseudomonas palustris]
kcat: 46.8 s-1 for L-glutamate (pH 7.5, 30°C) [Rhodopseudomonas palustris]; 48.2 s-1 for glyoxylate (pH 7.5, 30°C) [Rhodopseudomonas palustris]
Specific activity: 3.25 µmol/min/mg (purified enzyme) [Rhodopseudomonas palustris]
Source tissue: activity depends on growth phase [Rhodopseudomonas palustris]
Subunits: monomer (1 * 42000, SDS-PAGE) [Rhodopseudomonas palustris]
Molecular weight: 42000 Da (1 * 42000, SDS-PAGE) [Rhodopseudomonas palustris]; 45500 Da (gel filtration) [Rhodopseudomonas palustris]
pH optimum: 7 [Rhodopseudomonas palustris]
pH range: 5-7.5 (80% activity at pH 5.0 and pH 7.5) [Rhodopseudomonas palustris]
Temperature optimum: 40-45 °C [Rhodopseudomonas palustris]
pH stability: 9 (inactivation) [Rhodopseudomonas palustris]
Thermal stability: 80 °C (inactivation) [Rhodopseudomonas palustris]
Storage: -20°C, fairly stable for 8 months [Rhodopseudomonas palustris]
Purification: 191fold to homogeneity [Rhodopseudomonas palustris]
Names used: GlyAT [Rhodopseudomonas palustris]

Kameya, M.; Arai, H.; Ishii, M.; Igarashi, Y. Purification of three aminotransferases from Hydrogenobacter thermophilus TK-6 - novel types of alanine or glycine aminotransferase (2010), FEBS J., 277, 1876-1885.
Organisms: Hydrogenobacter thermophilus
Protein: amnT2 (D2Z0H9)
Substrates and products: glyoxylate + L-glutamate -> glycine + 2-oxoglutarate
KM: 1.2 mM for L-glutamate (pH and temperature not specified in the publication); 6.5 mM for glyoxylate (pH and temperature not specified in the publication)
Molecular weight: 42000 Da (SDS-PAGE); 62000 Da (gel filtration, 1.5fold larger than single peptide mass, indicating that enzyme is a monomer or homodimer)
pH range: 6.9-7.9 (highest activity)
Purification: using a DE52 column, butyl-Toyopearl column, DEAE-Toyopearl column, CHT ceramic hydroxyapatite column and MonoQ column
Names used: AT2; GGT

Donini, S.; Ferrari, M.; Fedeli, C.; Faini, M.; Lamberto, I.; Marletta, A.S.; Mellini, L.; Panini, M.; Percudani, R.; Pollegioni, L.; Caldinelli, L.; Petrucco, S.; Peracchi, A. Recombinant production of eight human cytosolic aminotransferases and assessment of their potential involvement in glyoxylate metabolism (2009), Biochem. J., 422, 265-272.
Organisms: Homo sapiens
Protein: GPT (P24298), PSAT1 (Q9Y617)
Substrates and products: L-alanine + 2-oxoglutarate -> pyruvate + L-glutamate; L-alanine + glyoxylate -> pyruvate + glycine; L-alanine + glyoxylate -> pyruvate + glycine (L-glutamate and L-alanine are by far the best amino-group donors for glyoxylate); L-asparagine + glyoxylate -> 4-amino-2,4-dioxobutanoate + glycine; L-glutamate + glyoxylate -> 2-oxoglutarate + glycine (L-Glu is the preferred amino-group donor both at 25°C and at 37°C); L-glutamate + glyoxylate -> 2-oxoglutarate + glycine (L-glutamate and L-alanine are by far the best amino-group donors for glyoxylate); L-homocysteate + glyoxylate -> ? + glycine; L-serine + glyoxylate -> 3-hydroxy-2-oxopropanoate + glycine; phosphoserine is not an efficient amino-group donor
Cofactors: pyridoxal 5'-phosphate
KM: 0.75 mM for glyoxylate (pH 7.4, 37°C, cosubstrate: L-glutamate); 0.81 mM for glyoxylate (pH 7.4, 37°C, cosubstrate: L-alanine); 5.5 mM for glyoxylate (pH 7.4, 37°C, cosubstrate: L-glutamate)
Specific activity: 1.5 µmol/min/mg (pH 7.4, 25°C, L-glutamate (1 mM) + glyoxylate); 2.1 µmol/min/mg (pH 7.4, 25°C, L-alanine (10 mM) + glyoxylate); 2.5 µmol/min/mg (pH 7.4, 25°C, L-glutamate (10 mM) + glyoxylate); 87 µmol/min/mg (pH 7.5, 25°C, L-alanine + 2-oxoglutarate)
Localisation: cytosol
Molecular weight: 57000 Da (recombinant enzyme)
pH optimum: 7.4 (assay at)
Temperature optimum: 25 °C (assay at); 37 °C (assay at)
Cloning: overexpressed as His6-tagged protein in Escherichia coli cells
Names used: GPT; PSAT1

Zhang, Z.; Mao, X.; Ou, J.; Ye, N.; Zhang, J.; Peng, X. Distinct photorespiratory reactions are preferentially catalyzed by glutamate:glyoxylate and serine:glyoxylate aminotransferases in rice (2015), J. Photochem. Photobiol. B, 142, 110-117.
Organisms: Oryza sativa Japonica Group
Protein: A0A0P0X1V6
Substrates and products: L-alanine + 2-oxoglutarate -> pyruvate + L-glutamate; L-alanine + glyoxylate -> pyruvate + glycine; L-glutamate + glyoxylate -> 2-oxoglutarate + glycine; L-glutamate + pyruvate -> 2-oxoglutarate + L-alanine
KM: 0.21 mM for glyoxylate (cosubstrate L-glutamate, pH 7.6, 30°C); 0.32 mM for glyoxylate (cosubstrate L-alanine, pH 7.6, 30°C); 0.55 mM for 2-oxoglutarate (cosubstrate L-alanine, pH 7.6, 30°C); 1.57 mM for L-glutamate (cosubstrate glyoxylate, pH 7.6, 30°C); 2.37 mM for L-alanine (cosubstrate glyoxylate, pH 7.6, 30°C); 2.96 mM for L-alanine (cosubstrate 2-oxoglutarate, pH 7.6, 30°C)
kcat: 132.9 s-1 for L-alanine (cosubstrate glyoxylate, pH 7.6, 30°C); 140.6 s-1 for L-alanine (cosubstrate 2-oxoglutarate, pH 7.6, 30°C); 144.9 s-1 for L-glutamate (cosubstrate glyoxylate, pH 7.6, 30°C)
Function: physiological function (rice leaves usually show 3-4 times higher abundance of glutamate relative to serine, implicating that glutamate:glyoxylate aminotransferase GGAT may preferentially utilize glyoxylate to form glycine over serine:glyoxylate aminotransferase SGAT. When SGAT or GGAT activity is regulated by gene transformation or nitrogen deficiency, respectively, the glycine content is positively related to GGAT activities, while both serine and glycine contents are negatively related to SGAT activities, suggesting that GGAT preferentially catalyzes the conversion of glyoxylate into glycine while SGAT is mainly responsible for the transamination reaction of serine to hydroxypyruvate in the photorespiratory pathway of rice)
Source tissue: leaf
Subunits: tetramer (4 * 54000, SDS-PAGE)
Molecular weight: 54000 Da (4 * 54000, SDS-PAGE); 240000 Da (PAGE)
Cloning: expression in yeast
Names used: Os07g0108300